Organism: Homo sapiens

Subunits
Set1/Ash2 histone methyltransferase complex subunit ASH2 (ASH2L, UniProt Q9UBL3). Component of the Set1/Ash2 histone methyltransferase (HMT) complex, a complex that specifically methylates 'Lys-4' of histone H3, but not if the neighboring 'Lys-9' residue is already methylated. As part of the MLL1/MLL complex it is involved in methylation and dimethylation at 'Lys-4' of histone H3. May function as a transcriptional regulator. May play a role in hematopoiesis.
Histone-lysine N-methyltransferase MLL2 (MLL2, UniProt O14686), EC 2.1.1.43. Histone methyltransferase. Methylates 'Lys-4' of histone H3 (H3K4me). H3K4me represents a specific tag for epigenetic transcriptional activation. Acts as a coactivator for estrogen receptor by being recruited by ESR1, thereby activating transcription.
Retinoblastoma-binding protein 5 (RBBP5, UniProt Q15291). In embryonic stem (ES) cells, plays a crucial role in the differentiation potential, particularly along the neural lineage, regulating gene induction and H3 'Lys-4' methylation at key developmental loci, including that mediated by retinoic acid (By similarity). As part of the MLL1/MLL complex, involved in mono-, di- and trimethylation at 'Lys-4' of histone H3. Histone H3 'Lys-4' methylation represents a specific tag for epigenetic transcriptional activation.
WD repeat-containing protein 5 (WDR5, UniProt P61964). Contributes to histone modification. May position the N-terminus of histone H3 for efficient trimethylation at 'Lys-4'. As part of the MLL1/MLL complex it is involved in methylation and dimethylation at 'Lys-4' of histone H3. H3 'Lys-4' methylation represents a specific tag for epigenetic transcriptional activation. As part of the NSL complex it may be involved in acetylation of nucleosomal histone H4 on several lysine residues. May regulate osteoblasts differentiation.

Enzyme or complex: WDR5-ASH2L-RBBP5-MLL2 complex